# KIDINS220
Organism: Homo sapiens
Identifier: Q9ULH0
Protein name: Kinase D-interacting substrate of 220 kDa

Regulation collected from pathway and interaction resources:
1. PRKD1 (Serine/threonine-protein kinase D1) activates KIDINS220 [HPRD, HPRD-phos, PhosphoPoint, PhosphoSite, SIGNOR, Wang, iPTMnet; PMID 10998417, 18578522, 18669648, 20068231]
2. NTRK1 (High affinity nerve growth factor receptor) activates KIDINS220 [BioGRID, HPRD, KEGG, PhosphoPoint, Wang; PMID 11150334, 15167895]
3. NGF (Beta-nerve growth factor) activates KIDINS220 [CellTalkDB, Fantom5, STRING, Wang, iTALK; PMID 32196115]
4. NTRK2 (BDNF/NT-3 growth factors receptor) activates KIDINS220 [HPRD, PhosphoPoint, Wang; PMID 15167895]
5. NTRK3 (NT-3 growth factor receptor) activates KIDINS220 [HPRD, PhosphoPoint, Wang; PMID 15167895]
6. Signalling regulators without a cited paper, each activates KIDINS220: BDNF, NTF3, NTF4 [Wang]
7. Signalling regulators without a cited paper, each acts on KIDINS220: PKD1 [iPTMnet]
8. AR (Androgen receptor) regulates transcription of KIDINS220 [HTRIdb; PMID 20610535]
9. Phosphorylation at Ser918 by PRKD1 [HPRD, KEA, PhosphoSite, SIGNOR; PMID 10998417, 18578522, 18669648, 20068231]
10. Binding partners, no direction known: CDC73 [HPRD, SPIKE; PMID 16169070]; CRKL [HPRD, Wang; PMID 15167895]; MOB4 [HPRD, SPIKE; PMID 16169070]; NGFR [HINT, HPRD; PMID 11150334, 15378608]

Intercellular roles and location: intracellular, transmembrane
NetPath pathways: Brain-derived neurotrophic factor (BDNF)